Pathway: thiamine diphosphate biosynthesis
Organism: Staphylococcus aureus (strain MW2)

Class: Cofactor biosynthesis

Member: Aminopyrimidine aminohydrolase, gene tenA (MW2017), UniProt Q7A0C8, EC 3.5.99.2
  4-amino-5-aminomethyl-2-methylpyrimidine + H2O = 4-amino-5-hydroxymethyl-2-methylpyrimidine + NH4(+) [RHEA:31799]
  thiamine + H2O = 5-(2-hydroxyethyl)-4-methylthiazole + 4-amino-5-hydroxymethyl-2-methylpyrimidine + H(+) [RHEA:17509]
  Function: Catalyzes an amino-pyrimidine hydrolysis reaction at the C5' of the pyrimidine moiety of thiamine compounds, a reaction that is part of a thiamine salvage pathway. Thus, catalyzes the conversion of 4-amino-5-aminomethyl-2-methylpyrimidine to 4-amino-5-hydroxymethyl-2-methylpyrimidine (HMP). Is also able to catalyze the hydrolytic cleavage of thiamine; however, this thiaminase activity may not be physiologically relevant. Therefore, is probably involved in the regeneration of the thiamine pyrimidine from thiamine degraded products present in the environment, rather than in thiamine degradation.
  Evidence for the pathway: by similarity
Member: Probable tRNA sulfurtransferase, gene thiI (MW1658), UniProt Q8NW49, EC 2.8.1.4
  [ThiI sulfur-carrier protein]-S-sulfanyl-L-cysteine + a uridine in tRNA + 2 reduced [2Fe-2S]-[ferredoxin] + ATP + H(+) = [ThiI sulfur-carrier protein]-L-cysteine + a 4-thiouridine in tRNA + 2 oxidized [2Fe-2S]-[ferredoxin] + AMP + diphosphate [RHEA:24176]
  [ThiS sulfur-carrier protein]-C-terminal Gly-Gly-AMP + S-sulfanyl-L-cysteinyl-[cysteine desulfurase] + AH2 = [ThiS sulfur-carrier protein]-C-terminal-Gly-aminoethanethioate + L-cysteinyl-[cysteine desulfurase] + A + AMP + 2 H(+) [RHEA:43340]
  Location: Cytoplasm
  Evidence for the pathway: by sequence model

Sub-pathway: 4-amino-2-methyl-5-diphosphomethylpyrimidine from 5-amino-1-(5-phospho-D-ribosyl)imidazole
Step 2 of 3: Hydroxymethylpyrimidine/phosphomethylpyrimidine kinase, gene thiD (MW2016), UniProt Q8NVH3, EC 2.7.1.49, 2.7.4.7
  4-amino-5-hydroxymethyl-2-methylpyrimidine + ATP = 4-amino-2-methyl-5-(phosphooxymethyl)pyrimidine + ADP + H(+) [RHEA:23096]
  4-amino-2-methyl-5-(phosphooxymethyl)pyrimidine + ATP = 4-amino-2-methyl-5-(diphosphooxymethyl)pyrimidine + ADP [RHEA:19893]
  Function: Catalyzes the phosphorylation of hydroxymethylpyrimidine phosphate (HMP-P) to HMP-PP, and of HMP to HMP-P.
Step 3 of 3: Hydroxymethylpyrimidine/phosphomethylpyrimidine kinase, gene thiD (MW2016), UniProt Q8NVH3, EC 2.7.1.49, 2.7.4.7
  4-amino-5-hydroxymethyl-2-methylpyrimidine + ATP = 4-amino-2-methyl-5-(phosphooxymethyl)pyrimidine + ADP + H(+) [RHEA:23096]
  4-amino-2-methyl-5-(phosphooxymethyl)pyrimidine + ATP = 4-amino-2-methyl-5-(diphosphooxymethyl)pyrimidine + ADP [RHEA:19893]
  Function: Catalyzes the phosphorylation of hydroxymethylpyrimidine phosphate (HMP-P) to HMP-PP, and of HMP to HMP-P.

Sub-pathway: 4-methyl-5-(2-phosphoethyl)-thiazole from 5-(2-hydroxyethyl)-4-methylthiazole
Step 1 of 1: Hydroxyethylthiazole kinase, gene thiM (MW2015), UniProt Q8NVH4, EC 2.7.1.50
  5-(2-hydroxyethyl)-4-methylthiazole + ATP = 4-methyl-5-(2-phosphooxyethyl)-thiazole + ADP + H(+) [RHEA:24212]
  Cofactors: Mg(2+)
  Function: Catalyzes the phosphorylation of the hydroxyl group of 4-methyl-5-beta-hydroxyethylthiazole (THZ).
  Evidence for the pathway: by sequence model

Sub-pathway: thiamine phosphate from 4-amino-2-methyl-5-diphosphomethylpyrimidine and 4-methyl-5-(2-phosphoethyl)-thiazole
Step 1 of 1: Thiamine-phosphate synthase, gene thiE (MW2014), UniProt Q8NVH5, EC 2.5.1.3
  2-[(2R,5Z)-2-carboxy-4-methylthiazol-5(2H)-ylidene]ethyl phosphate + 4-amino-2-methyl-5-(diphosphooxymethyl)pyrimidine + 2 H(+) = thiamine phosphate + CO2 + diphosphate [RHEA:47844]
  2-(2-carboxy-4-methylthiazol-5-yl)ethyl phosphate + 4-amino-2-methyl-5-(diphosphooxymethyl)pyrimidine + 2 H(+) = thiamine phosphate + CO2 + diphosphate [RHEA:47848]
  4-methyl-5-(2-phosphooxyethyl)-thiazole + 4-amino-2-methyl-5-(diphosphooxymethyl)pyrimidine + H(+) = thiamine phosphate + diphosphate [RHEA:22328]
  Cofactors: Mg(2+)
  Function: Condenses 4-methyl-5-(beta-hydroxyethyl)thiazole monophosphate (THZ-P) and 2-methyl-4-amino-5-hydroxymethyl pyrimidine pyrophosphate (HMP-PP) to form thiamine monophosphate (TMP).
  Evidence for the pathway: by sequence model
